CST9 (Homo sapiens): relations recorded in Comparative Toxicogenomics Database

CST9 is affected by Arsenic [PMID 25304211]; benzo[a]pyrene [PMID 27901495].